Pathway: phospholipid metabolism
Organism: Chlorobium luteolum (strain DSM 273 / BCRC 81028 / 2530) (Pelodictyon luteolum)

Class: Lipid metabolism

Member: Glycerol-3-phosphate acyltransferase, gene plsY (Plut_2058), UniProt Q3B181, EC 2.3.1.275
  an acyl phosphate + sn-glycerol 3-phosphate = a 1-acyl-sn-glycero-3-phosphate + phosphate [RHEA:34075]
  Location: Cell inner membrane; Multi-pass membrane protein
  Evidence for the pathway: by sequence model
